Pathway: GMP biosynthesis
Organism: Mycobacterium leprae (strain Br4923)

Class: Purine metabolism

Sub-pathway: GMP from XMP (L-Gln route)
Step 1 of 1: GMP synthase [glutamine-hydrolyzing], gene guaA (MLBr00395), UniProt B8ZUE2, EC 6.3.5.2
  XMP + L-glutamine + ATP + H2O = GMP + L-glutamate + AMP + diphosphate + 2 H(+) [RHEA:11680]
  Evidence for the pathway: by sequence model
